# Peroxisomes
Organism: Homo sapiens
Source: HPA subcellular, location

Members (24):
1. ABCD3, ACAA1, ACBD5, ACOX1, ACOX3, AGPS, AMACR, DECR2, ECI2, FAR1, GSTK1, HSD17B4, PECR, PEX1, PEX13, PEX14, PEX19, PEX3, PLIN1, PRRT4, PXMP4, SCP2, SLC25A17, TMEM41B